A KEGG ortholog group

## Functional classification
* KEGG Orthology (KO) > Not Included in Pathway or Brite > Unclassified: genetic information processing > Transcription

Name of this ortholog: glucitol operon activator protein
KEGG ortholog K02466
Symbol: gutM

## Genes in model organisms
* Escherichia coli K-12 MG1655: gutM

## Cross-references
* COG: COG4578

## References
* Yamada M and Saier MH Jr. Positive and negative regulators for glucitol (gut) operon expression in Escherichia coli. J Mol Biol 203:569-83 (1988) PMID:3062173
* Alcantara C et al. Regulation of Lactobacillus casei sorbitol utilization genes requires DNA-binding transcriptional activator GutR and the conserved protein GutM. Appl Environ Microbiol 74:5731-40 (2008) PMID:18676710
